2-Hydroxypropyl-beta-cyclodextrin
Macaca mulatta, Comparative Toxicogenomics Database, MeSH D000073738

2-Hydroxypropyl-beta-cyclodextrin results in decreased expression of mRNA:
- ABCA1, MYLIP, NR1H3 (PMID 22156476)

2-Hydroxypropyl-beta-cyclodextrin results in increased expression of mRNA:
- LDLR (PMID 22156476)

2-Hydroxypropyl-beta-cyclodextrin results in increased expression of protein:
- LDLR (PMID 22156476)

Interactions in context:
- 2-Hydroxypropyl-beta-cyclodextrin inhibits the reaction [T0901317 results in increased expression of ABCA1 protein] (PMID 22156476)
- T0901317 inhibits the reaction [2-Hydroxypropyl-beta-cyclodextrin results in increased expression of LDLR protein] (PMID 22156476)
